MNXR202561: reaction in the MetaNetX namespace

Reaction: 2-methylbutanamine (MNXM116898) + NADP(+) (MNXM5) + H2O (WATER) = H(+) (MNXM1) + 2-methylbutanal (MNXM2604) + NH4(+) (MNXM729302) + NADPH (MNXM738702)
Mass and charge balanced.
Compounds:
- 2-methylbutanamine (MNXM116898; chebi:195482), C5H14N, charge 1, SMILES CCC(C)C[NH3+]
- NADP(+) (MNXM5; chebi:58349), C21H25N7O17P3, charge -3, SMILES NC(=O)C1=CC=C[N+]([C@@H]2O[C@H](COP(=O)([O-])OP(=O)([O-])OC[C@H]3O[C@@H](N4C=NC5=C4N=CN=C5N)[C@H](OP(=O)([O-])[O-])[C@@H]3O)[C@@H](O)[C@H]2O)=C1
- H2O (WATER; mnx:WATER), H2O, charge 0, SMILES [H]O[H]
- H(+) (MNXM1; mnx:PROTON), H, charge 1, SMILES [H+]
- 2-methylbutanal (MNXM2604; chebi:16182), C5H10O, charge 0, SMILES CCC(C)C=O
- NH4(+) (MNXM729302; chebi:28938), H4N, charge 1, SMILES [H][N+]([H])([H])[H]
- NADPH (MNXM738702; chebi:57783), C21H26N7O17P3, charge -4, SMILES NC(=O)C1=CN([C@@H]2O[C@H](COP(=O)([O-])OP(=O)([O-])OC[C@H]3O[C@@H](N4C=NC5=C4N=CN=C5N)[C@H](OP(=O)([O-])[O-])[C@@H]3O)[C@@H](O)[C@H]2O)C=CC1

The same reaction in each source database:
- Rhea 76959: 2-methylbutanamine + NADP(+) + H2O = 2-methylbutanal + NH4(+) + NADPH + H(+)
